# Mepiquat chloride
KEGG compound C18475

[Properties]
  Formula: C7H16N. Cl
  Exact mass: 149.0971
  Mol weight: 149.66

[Classification]
  Pesticides > Pesticides > Plant growth regulators > Growth inhibitors / retardants

[Cross-references]
  CAS: 24307-26-4
  PubChem: 124489149
  ChEBI: 81772
